Compound: Sennoside C
KEGG compound C16797

[Properties]
Formula: C42H40O19
Exact mass: 848.2164
Mol weight: 848.7556

[Classification]
Lipids > PK  Polyketides > PK13 Aromatic polyketides > PK1304 Anthracenes and phenanthrenes
Phytochemical compounds > Polyketides > Anthraquinones > Anthrone type
Glycosides > O-glycosides > Anthraquinone glycosides

[Cross-references]
CAS: 37271-16-2
PubChem: 96023321
ChEBI: 80734
NIKKAJI: J533.819K
